superpathway of histidine, purine, and pyrimidine biosynthesis
GO-CAM causal activity model. Organism: Saccharomyces cerevisiae S288C.

Activities:
1. CTP synthase activity, enabled by URA7 [GO_REF:0000123]; URA8 [GO_REF:0000123]
   water + ATP(4-) + UTP(4-) + L-glutamine zwitterion => hydron + L-glutamate(1-) + CTP(4-) + hydrogenphosphate + ADP(3-) [GO_REF:0000123]
   occurs in: cytosol [GO_REF:0000123]
   part of: nucleotide biosynthetic process [GO_REF:0000123]
2. carbamoyl-phosphate synthase (glutamine-hydrolyzing) activity, enabled by URA2 [GO_REF:0000123]
   water + hydrogencarbonate + ATP(4-) + L-glutamine zwitterion => hydron + L-glutamate(1-) + hydrogenphosphate + ADP(3-) + carbamoyl phosphate(2-) [GO_REF:0000123]
   occurs in: cytosol [GO_REF:0000123]
   part of: nucleotide biosynthetic process [GO_REF:0000123]
3. aspartate carbamoyltransferase activity, enabled by URA2 [GO_REF:0000123]
   L-aspartate(1-) + carbamoyl phosphate(2-) => hydron + N-carbamoyl-L-aspartate(2-) + hydrogenphosphate [GO_REF:0000123]
   occurs in: cytosol [GO_REF:0000123]
   part of: nucleotide biosynthetic process [GO_REF:0000123]
4. dihydroorotase activity, enabled by URA4 [GO_REF:0000123]
   hydron + N-carbamoyl-L-aspartate(2-) => water + (S)-dihydroorotate [GO_REF:0000123]
   occurs in: cytosol [GO_REF:0000123]
   part of: nucleotide biosynthetic process [GO_REF:0000123]
5. ribose phosphate diphosphokinase activity, enabled by PRS4 [GO_REF:0000123]; PRS2 [GO_REF:0000123]; PRS3 [GO_REF:0000123]; PRS1 [GO_REF:0000123]; PRS5 [GO_REF:0000123]
   ATP(4-) + D-ribofuranose 5-phosphate(2-) => hydron + adenosine 5'-monophosphate(2-) + 5-O-phosphonato-alpha-D-ribofuranosyl diphosphate(5-) [GO_REF:0000123]
   occurs in: cytosol [GO_REF:0000123]
   part of: nucleotide biosynthetic process [GO_REF:0000123]
6. amidophosphoribosyltransferase activity, enabled by ADE4 [GO_REF:0000123]
   water + 5-O-phosphonato-alpha-D-ribofuranosyl diphosphate(5-) + L-glutamine zwitterion => diphosphoric acid + L-glutamate(1-) + 5-phospho-beta-D-ribosylaminium(1-) [GO_REF:0000123]
   occurs in: cytosol [GO_REF:0000123]
   part of: nucleotide biosynthetic process [GO_REF:0000123]
7. phosphoribosylamine-glycine ligase activity, enabled by ADE57 [GO_REF:0000123]
   ATP(4-) + glycine zwitterion + 5-phospho-beta-D-ribosylaminium(1-) => hydron + hydrogenphosphate + ADP(3-) + N(1)-(5-phospho-D-ribosyl)glycinamide(1-) [GO_REF:0000123]
   occurs in: cytosol [GO_REF:0000123]
   part of: nucleotide biosynthetic process [GO_REF:0000123]
8. phosphoribosylglycinamide formyltransferase activity, enabled by ADE8 [GO_REF:0000123]
   10-formyltetrahydrofolyl-(Glu)n polyanion + N(1)-(5-phospho-D-ribosyl)glycinamide(1-) => chemical entity + hydron + N(2)-formyl-N(1)-(5-phospho-D-ribosyl)glycinamide(2-) [GO_REF:0000123]
   occurs in: cytosol [GO_REF:0000123]
   part of: nucleotide biosynthetic process [GO_REF:0000123]
9. phosphoribosylformylglycinamidine synthase activity, enabled by ADE6 [GO_REF:0000123]
   water + ATP(4-) + L-glutamine zwitterion + N(2)-formyl-N(1)-(5-phospho-D-ribosyl)glycinamide(2-) => hydron + 2-formamido-N(1)-(5-phospho-D-ribosyl)acetamidine + L-glutamate(1-) + hydrogenphosphate + ADP(3-) [GO_REF:0000123]
   occurs in: cytosol [GO_REF:0000123]
   part of: nucleotide biosynthetic process [GO_REF:0000123]
10. phosphoribosylformylglycinamidine cyclo-ligase activity, enabled by ADE57 [GO_REF:0000123]
   2-formamido-N(1)-(5-phospho-D-ribosyl)acetamidine + ATP(4-) => 5-amino-1-(5-phosphonato-beta-D-ribosyl)imidazol-3-ium + hydron + hydrogenphosphate + ADP(3-) [GO_REF:0000123]
   occurs in: cytosol [GO_REF:0000123]
   part of: nucleotide biosynthetic process [GO_REF:0000123]
11. phosphoribosylaminoimidazole carboxylase activity, enabled by ADE2 [GO_REF:0000123]
   5-amino-1-(5-phosphonato-beta-D-ribosyl)imidazol-3-ium + carbon dioxide => hydron + 5-amino-1-(5-phosphonato-D-ribosyl)imidazole-4-carboxylate [GO_REF:0000123]
   occurs in: cytosol [GO_REF:0000123]
   part of: nucleotide biosynthetic process [GO_REF:0000123]
12. phosphoribosylaminoimidazolesuccinocarboxamide synthase activity, enabled by ADE1 [GO_REF:0000123]
   L-aspartate(1-) + ATP(4-) + 5-amino-1-(5-phosphonato-D-ribosyl)imidazole-4-carboxylate => hydron + hydrogenphosphate + ADP(3-) + SAICAR(4-) [GO_REF:0000123]
   occurs in: cytosol [GO_REF:0000123]
   part of: nucleotide biosynthetic process [GO_REF:0000123]
13. N6-(1,2-dicarboxyethyl)AMP AMP-lyase (fumarate-forming) activity, enabled by ADE13 [GO_REF:0000123]
   SAICAR(4-) => fumarate(2-) + 5-amino-1-(5-phospho-D-ribosyl)imidazole-4-carboxamide(2-) [GO_REF:0000123]
   occurs in: cytosol [GO_REF:0000123]
   part of: nucleotide biosynthetic process [GO_REF:0000123]
14. ATP phosphoribosyltransferase activity, enabled by HIS1 [GO_REF:0000123]
   hydron + ATP(4-) + 5-O-phosphonato-alpha-D-ribofuranosyl diphosphate(5-) => diphosphoric acid + 1-(5-phospho-beta-D-ribosyl)-ATP [GO_REF:0000123]
   occurs in: cytosol [GO_REF:0000123]
   part of: nucleotide biosynthetic process [GO_REF:0000123]
15. phosphoribosyl-ATP diphosphatase activity, enabled by HIS4 [GO_REF:0000123]
   water + 1-(5-phospho-beta-D-ribosyl)-ATP => hydron + diphosphoric acid + 1-(5-phosphonato-beta-D-ribosyl)-5'-AMP(4-) [GO_REF:0000123]
   occurs in: cytosol [GO_REF:0000123]
   part of: nucleotide biosynthetic process [GO_REF:0000123]
16. phosphoribosyl-AMP cyclohydrolase activity, enabled by HIS4 [GO_REF:0000123]
   water + 1-(5-phosphonato-beta-D-ribosyl)-5'-AMP(4-) => 1-(5-phospho-beta-D-ribosyl)-5-[(5-phospho-beta-D-ribosylamino)methylideneamino]imidazole-4-carboxamide(4-) [GO_REF:0000123]
   occurs in: cytosol [GO_REF:0000123]
   part of: nucleotide biosynthetic process [GO_REF:0000123]
17. 1-(5-phosphoribosyl)-5-[(5-phosphoribosylamino)methylideneamino]imidazole-4-carboxamide isomerase activity, enabled by HIS6 [GO_REF:0000123]
   1-(5-phospho-beta-D-ribosyl)-5-[(5-phospho-beta-D-ribosylamino)methylideneamino]imidazole-4-carboxamide(4-) => 5-[(5-phospho-1-deoxy-D-ribulos-1-ylimino)methylamino]-1-(5-phospho-beta-D-ribosyl)imidazole-4-carboxamide(4-) [GO_REF:0000123]
   occurs in: cytosol [GO_REF:0000123]
   part of: nucleotide biosynthetic process [GO_REF:0000123]
18. imidazoleglycerol-phosphate synthase activity, enabled by HIS7 [GO_REF:0000123]
   L-glutamine zwitterion + 5-[(5-phospho-1-deoxy-D-ribulos-1-ylimino)methylamino]-1-(5-phospho-beta-D-ribosyl)imidazole-4-carboxamide(4-) => hydron + L-glutamate(1-) + D-erythro-1-(imidazol-4-yl)glycerol 3-phosphate(2-) + 5-amino-1-(5-phospho-D-ribosyl)imidazole-4-carboxamide(2-) [GO_REF:0000123]
   occurs in: cytosol [GO_REF:0000123]
   part of: nucleotide biosynthetic process [GO_REF:0000123]
19. imidazoleglycerol-phosphate dehydratase activity, enabled by HIS3 [GO_REF:0000123]
   D-erythro-1-(imidazol-4-yl)glycerol 3-phosphate(2-) => water + 3-(imidazol-4-yl)-2-oxopropyl phosphate(2-) [GO_REF:0000123]
   occurs in: cytosol [GO_REF:0000123]
   part of: nucleotide biosynthetic process [GO_REF:0000123]
20. phosphoribosylaminoimidazolecarboxamide formyltransferase activity, enabled by ADE16 [GO_REF:0000123]; ADE17 [GO_REF:0000123]
   10-formyltetrahydrofolyl-(Glu)n polyanion + 5-amino-1-(5-phospho-D-ribosyl)imidazole-4-carboxamide(2-) => 5-formamido-1-(5-phospho-D-ribosyl)imidazole-4-carboxamide(2-) + chemical entity [GO_REF:0000123]
   occurs in: cytosol [GO_REF:0000123]
   part of: nucleotide biosynthetic process [GO_REF:0000123]
21. IMP cyclohydrolase activity, enabled by ADE16 [GO_REF:0000123]; ADE17 [GO_REF:0000123]
   5-formamido-1-(5-phospho-D-ribosyl)imidazole-4-carboxamide(2-) => water + IMP(2-) [GO_REF:0000123]
   occurs in: cytosol [GO_REF:0000123]
   part of: nucleotide biosynthetic process [GO_REF:0000123]
22. IMP dehydrogenase activity, enabled by IMD2 [GO_REF:0000123]; IMD3 [GO_REF:0000123]; IMD4 [GO_REF:0000123]
   water + NAD(1-) + IMP(2-) => hydron + 5'-xanthylate(2-) + NADH(2-) [GO_REF:0000123]
   occurs in: cytosol [GO_REF:0000123]
   part of: nucleotide biosynthetic process [GO_REF:0000123]
23. GMP synthase (glutamine-hydrolyzing) activity, enabled by GUA1 [GO_REF:0000123]
   water + ATP(4-) + 5'-xanthylate(2-) + L-glutamine zwitterion => hydron + diphosphoric acid + L-glutamate(1-) + adenosine 5'-monophosphate(2-) + guanosine 5'-monophosphate(2-) [GO_REF:0000123]
   occurs in: cytosol [GO_REF:0000123]
   part of: nucleotide biosynthetic process [GO_REF:0000123]
24. L-histidinol-phosphate:2-oxoglutarate transaminase activity, enabled by HIS5 [GO_REF:0000123]
   L-glutamate(1-) + 3-(imidazol-4-yl)-2-oxopropyl phosphate(2-) => 2-oxoglutarate(2-) + L-histidinol phosphate(1-) [GO_REF:0000123]
   occurs in: cytosol [GO_REF:0000123]
   part of: nucleotide biosynthetic process [GO_REF:0000123]
25. histidinol-phosphatase activity, enabled by HIS2 [GO_REF:0000123]
   water + L-histidinol phosphate(1-) => hydrogenphosphate + L-histidinol(1+) [GO_REF:0000123]
   occurs in: cytosol [GO_REF:0000123]
   part of: nucleotide biosynthetic process [GO_REF:0000123]
26. histidinol dehydrogenase activity, enabled by HIS4 [GO_REF:0000123]
   NAD(1-) + L-histidinol(1+) => hydron + NADH(2-) + L-histidinal(1+) [GO_REF:0000123]
   occurs in: cytosol [GO_REF:0000123]
   part of: nucleotide biosynthetic process [GO_REF:0000123]
27. histidinol dehydrogenase activity, enabled by HIS4 [GO_REF:0000123]
   water + NAD(1-) + L-histidinal(1+) => hydron + L-histidine zwitterion + NADH(2-) [GO_REF:0000123]
   occurs in: cytosol [GO_REF:0000123]
   part of: nucleotide biosynthetic process [GO_REF:0000123]
28. GMP kinase activity, enabled by GUK1 [GO_REF:0000123]
   ATP(4-) + guanosine 5'-monophosphate(2-) => ADP(3-) + GDP(3-) [GO_REF:0000123]
   occurs in: cytosol [GO_REF:0000123]
   part of: nucleotide biosynthetic process [GO_REF:0000123]
29. adenylosuccinate synthase activity, enabled by ADE12 [GO_REF:0000123]
   L-aspartate(1-) + GTP(4-) + IMP(2-) => hydron + hydrogenphosphate + N(6)-(1,2-dicarboxylatoethyl)-AMP(4-) + GDP(3-) [GO_REF:0000123]
   occurs in: cytosol [GO_REF:0000123]
   part of: nucleotide biosynthetic process [GO_REF:0000123]
30. N6-(1,2-dicarboxyethyl)AMP AMP-lyase (fumarate-forming) activity, enabled by ADE13 [GO_REF:0000123]
   N(6)-(1,2-dicarboxylatoethyl)-AMP(4-) => fumarate(2-) + adenosine 5'-monophosphate(2-) [GO_REF:0000123]
   occurs in: cytosol [GO_REF:0000123]
   part of: nucleotide biosynthetic process [GO_REF:0000123]
31. dihydroorotate dehydrogenase (fumarate) activity, enabled by URA1 [GO_REF:0000123]
   fumarate(2-) + (S)-dihydroorotate => succinate(2-) + orotate [GO_REF:0000123]
   occurs in: cytosol [GO_REF:0000123]
   part of: nucleotide biosynthetic process [GO_REF:0000123]
32. orotate phosphoribosyltransferase activity, enabled by URA5 [GO_REF:0000123]; URA10 [GO_REF:0000123]
   orotate + 5-O-phosphonato-alpha-D-ribofuranosyl diphosphate(5-) => diphosphoric acid + orotidine 5'-phosphate(3-) [GO_REF:0000123]
   occurs in: cytosol [GO_REF:0000123]
   part of: nucleotide biosynthetic process [GO_REF:0000123]
33. orotidine-5'-phosphate decarboxylase activity, enabled by URA3 [GO_REF:0000123]
   hydron + orotidine 5'-phosphate(3-) => carbon dioxide + uridine 5'-monophosphate(2-) [GO_REF:0000123]
   occurs in: cytosol [GO_REF:0000123]
   part of: nucleotide biosynthetic process [GO_REF:0000123]
34. obsolete (d)CMP kinase activity, enabled by URA6 [GO_REF:0000123]
   ATP(4-) + uridine 5'-monophosphate(2-) => ADP(3-) + UDP(3-) [GO_REF:0000123]
   occurs in: cytosol [GO_REF:0000123]
   part of: nucleotide biosynthetic process [GO_REF:0000123]
35. AMP kinase activity, enabled by ADK1 [GO_REF:0000123]; ADK2 [GO_REF:0000123]
   ATP(4-) + adenosine 5'-monophosphate(2-) => ADP(3-) [GO_REF:0000123]
   occurs in: cytosol [GO_REF:0000123]
   part of: nucleotide biosynthetic process [GO_REF:0000123]
36. ribonucleoside-diphosphate reductase activity, thioredoxin disulfide as acceptor, enabled by CPX-1102 [GO_REF:0000123]; CPX-1103 [GO_REF:0000123]
   ADP(3-) + thioredoxin dithiol => water + dADP(3-) + thioredoxin disulfide [GO_REF:0000123]
   occurs in: cytosol [GO_REF:0000123]
   part of: nucleotide biosynthetic process [GO_REF:0000123]
37. nucleoside diphosphate kinase activity, enabled by YNK1 [GO_REF:0000123]
   ATP(4-) + dADP(3-) => ADP(3-) + dATP(4-) [GO_REF:0000123]
   occurs in: cytosol [GO_REF:0000123]
   part of: nucleotide biosynthetic process [GO_REF:0000123]
38. ribonucleoside-diphosphate reductase activity, thioredoxin disulfide as acceptor, enabled by CPX-1102 [GO_REF:0000123]; CPX-1103 [GO_REF:0000123]
   GDP(3-) + thioredoxin dithiol => water + dGDP(3-) + thioredoxin disulfide [GO_REF:0000123]
   occurs in: cytosol [GO_REF:0000123]
   part of: nucleotide biosynthetic process [GO_REF:0000123]
39. nucleoside diphosphate kinase activity, enabled by YNK1 [GO_REF:0000123]
   ATP(4-) + dGDP(3-) => ADP(3-) + dGTP(4-) [GO_REF:0000123]
   occurs in: cytosol [GO_REF:0000123]
   part of: nucleotide biosynthetic process [GO_REF:0000123]
40. 
   hydron + formate + ATP(4-) => water + carbon dioxide + dATP(4-) [GO_REF:0000123]
   occurs in: cytosol [GO_REF:0000123]
   part of: nucleotide biosynthetic process [GO_REF:0000123]
41. 
   hydron + formate + GTP(4-) => water + carbon dioxide + dGTP(4-) [GO_REF:0000123]
   occurs in: cytosol [GO_REF:0000123]
   part of: nucleotide biosynthetic process [GO_REF:0000123]
42. nucleoside diphosphate kinase activity, enabled by YNK1 [GO_REF:0000123]
   ATP(4-) + GDP(3-) => GTP(4-) + ADP(3-) [GO_REF:0000123]
   occurs in: cytosol [GO_REF:0000123]
   part of: nucleotide biosynthetic process [GO_REF:0000123]
43. nucleoside diphosphate kinase activity, enabled by YNK1 [GO_REF:0000123]
   ATP(4-) + UDP(3-) => ADP(3-) + UTP(4-) [GO_REF:0000123]
   occurs in: cytosol [GO_REF:0000123]
   part of: nucleotide biosynthetic process [GO_REF:0000123]

Gene products: ADE1, ADE12, ADE13, ADE16, ADE17, ADE2, ADE4, ADE57, ADE6, ADE8, ADK1, ADK2, CPX-1102, CPX-1103, GUA1, GUK1, HIS1, HIS2, HIS3, HIS4, HIS5, HIS6, HIS7, IMD2, IMD3, IMD4, PRS1, PRS2, PRS3, PRS4, PRS5, URA1, URA10, URA2, URA3, URA4, URA5, URA6, URA7, URA8, YNK1